Pathway figure: Genes Regulating Muscle Protein Degradation
Paper: Identification and Functional Clustering of Genes Regulating Muscle Protein Degradation from amongst the Known C. elegans Muscle Mutants. Freya Shephard, et al. PLoS One. 2011;6(9):e24686. PMC3181249, F5

Caption: Inferences from past , , , and these studies are shown. Left (Blue): Degradation by an unidentified protease is negatively regulated by integrin based attachment complexes which bind to Perlecan in the extracellular matrix. Middle (Pink): Degradation by the lysosomes is controlled by a balance of signal from Insulin/Insulin-like Receptor (negative regulator, green lines) and autocrine Fibroblast Growth Factor signal (positive regulator, red lines). Calcium overload, signalling via CaMKII, also promotes lysosome-based degradation. Right (Green): Intra-cellular calcium controlled by a combination of membrane depolarization and G-protein signalling events is required to negatively regulate proteasome-based degradation. N.B. Genetic disruption of the pathway in the left section typically yields dystrophic myofibrils, whereas disruption of the pathways in the middle or on the right typically does not.
